Organism: Homo sapiens
Category: Metabolite Pathway / Disease

Summary
Orotic aciduria, also known as UMP synthase deficiency, is an autosomal recessive disorder of pyrimidine metabolism caused by a defective uridine monophosphate synthetase (UMPS). UMPS is a multifunctional protein which carries out the functions of both orotate phosphoribosyltransferase (OPRT) and orotidine 5'-phosphate decarboxylase (ODC). UMPS catalyzes the conversion of orotic acid into uridine monophosphate (UMP) which is a nucleotide incorporated into ribonucleic acid (RNA). This disease is characterized by a very large accumulation of orotic acid in the urine, occasionally causing urinary obstruction. Symptoms of the disease include megaloblastic anemia as well as retarded growth and development.

Steps
1. Uridine 5'-diphosphate + Water => Phosphate + Uridine 5'-monophosphate; catalyst: Soluble calcium-activated nucleotidase 1 (CANT1); EC 3.6.1.6; in Cytosol
2. Adenosine triphosphate + Uridine 5'-monophosphate => Adenosine diphosphate + Uridine 5'-diphosphate; catalyst: UMP-CMP kinase 2, mitochondrial (CMPK2); in Cytosol
3. Uridine 5'-monophosphate + Water => Phosphate + Uridine; catalyst: Cytosolic purine 5'-nucleotidase (NT5C2); EC 3.1.3.5; in Cytosol
4. Phosphate + Uridine => Uracil + Ribose 1-phosphate; catalyst: Uridine phosphorylase 2 (UPP2); EC 2.4.2.3; in Cytosol
5. Uracil + NADP => Dihydrouracil + NADPH; catalyst: Dihydropyrimidine dehydrogenase [NADP(+)] (DPYD); EC 1.3.1.2; in Cytosol
6. Dihydrouracil + Water => Ureidopropionic acid; catalyst: Dihydropyrimidinase (DPYS); EC 3.5.2.2; in Cytosol
7. Ureidopropionic acid + Water => Ammonia + β-Alanine + Carbon dioxide; catalyst: Beta-ureidopropionase (UPB1); EC 3.5.1.6; in Cytosol
8. Adenosine triphosphate + Uridine => Adenosine diphosphate + Uridine 5'-monophosphate; catalyst: Uridine-cytidine kinase-like 1 (UCKL1); EC 2.7.1.48; in Cytosol
9. Adenosine diphosphate + Uridine 5'-diphosphate => Uridine triphosphate + 3'-AMP; catalyst: GTP:AMP phosphotransferase, mitochondrial (AK3); EC 2.7.4.10; in Cytosol
10. Adenosine diphosphate + Uridine triphosphate <=> Adenosine triphosphate + Uridine 5'-diphosphate; catalyst: Nucleoside diphosphate kinase 6 (NME6); EC 2.7.4.6; in Cytosol
11. Adenosine triphosphate + Uridine triphosphate => Phosphate + Adenosine diphosphate + dCTP + Cytidine triphosphate; catalyst: CTP synthase 1 (CTPS1); EC 6.3.4.2; in Cytosol
12. Uridine triphosphate + Water => Pyrophosphate + Uridine 5'-monophosphate; catalyst: Inosine triphosphate pyrophosphatase (ITPA); EC 3.6.1.19; in Cytosol
13. Uridine triphosphate + Water => Phosphoric acid + Uridine 5'-diphosphate; catalyst: Soluble calcium-activated nucleotidase 1 (CANT1); EC 3.6.1.6; in Cytosol
14. L-Glutamine + 2 Adenosine triphosphate + Hydrogen carbonate + Water => Carbamoyl phosphate + Phosphate + 2 Adenosine diphosphate; catalyst: CAD protein (CAD); in Cytosol
15. Carbamoyl phosphate => Ureidosuccinic acid; catalyst: CAD protein (CAD); in Cytosol
16. Ureidosuccinic acid => L-Dihydroorotic acid; catalyst: CAD protein (CAD); in Cytosol
17. Quinone + L-Dihydroorotic acid => quinol + Orotic acid; catalyst: Dihydroorotate dehydrogenase (quinone), mitochondrial (DHODH); EC 1.3.5.2; in Cytosol
18. Phosphoribosyl pyrophosphate + Orotic acid <=> Orotidylic acid; catalyst: Uridine monophosphate synthetase isoform A; in Cytosol
19. Orotidylic acid => Uridine 5'-monophosphate; catalyst: Uridine monophosphate synthetase isoform A; in Cytosol
20. Cytidine monophosphate + Water => Phosphoric acid + Cytidine; catalyst: Cytosolic purine 5'-nucleotidase (NT5C2); EC 3.1.3.5; in Cytosol
21. Cytidine + Water => Ammonia + Uridine; catalyst: Guanine deaminase (GDA); EC 3.5.4.3; in Cytosol
22. Adenosine diphosphate + Cytidine triphosphate <=> Adenosine triphosphate + CDP; catalyst: Nucleoside diphosphate kinase 6 (NME6); EC 2.7.4.6; in Cytosol
23. thioredoxin disulfide + CDP + Water => dCDP + thioredoxin; catalyst: Ribonucleoside-diphosphate reductase large subunit (RRM2, RRM2B); EC 1.17.4.1; in Cytosol
24. Adenosine triphosphate + dCDP => dCTP + Adenosine diphosphate; catalyst: Nucleoside diphosphate kinase 6 (NME6); EC 2.7.4.6; in Cytosol
25. Adenosine diphosphate + CDP <=> Adenosine triphosphate + Cytidine monophosphate; catalyst: UMP-CMP kinase 2, mitochondrial (CMPK2); in Cytosol
26. CDP + Water => Phosphate + Cytidine monophosphate; catalyst: Soluble calcium-activated nucleotidase 1 (CANT1); EC 3.6.1.6; in Cytosol
27. Cytidine triphosphate + Water => Phosphate + CDP; catalyst: Soluble calcium-activated nucleotidase 1 (CANT1); EC 3.6.1.6; in Cytosol
28. Uridine 5'-diphosphate + Thioredoxin disulfide + Water => dUDP + Thioredoxin; catalyst: Ribonucleoside-diphosphate reductase large subunit (RRM2, RRM2B); EC 1.17.4.1; in Cytosol
29. Deoxyuridine triphosphate + Water => Phosphate + dUMP; catalyst: Deoxyuridine 5'-triphosphate nucleotidohydrolase, mitochondrial (DUT); EC 3.6.1.23; in Cytosol
30. Adenosine triphosphate + dUMP <=> Adenosine diphosphate + dUDP; catalyst: Thymidylate synthase (TYMS); EC 2.1.1.45; in Cytosol
31. 5,10-Methylene-THF + dUMP => 5-Thymidylic acid + Dihydrofolic acid; catalyst: Thymidylate synthase (TYMS); EC 2.1.1.45; in Cytosol
32. 5-Thymidylic acid + Water => Phosphate + Thymidine; catalyst: Cytosolic purine 5'-nucleotidase (NT5C2); EC 3.1.3.5; in Cytosol
33. Phosphate + Thymidine => Deoxyribose 1-phosphate + Thymine; catalyst: Thymidine phosphorylase (TYMP); EC 2.4.2.4; in Cytosol
34. Thymine + NADP => Dihydrothymine + NADPH; catalyst: Dihydropyrimidine dehydrogenase [NADP(+)] (DPYD); EC 1.3.1.2; in Cytosol
35. Dihydrothymine + Water => Ureidoisobutyric acid; catalyst: Dihydropyrimidinase (DPYS); EC 3.5.2.2; in Cytosol
36. Ureidoisobutyric acid + Water => Ureidoisobutyric acid + Ammonia + Carbon dioxide; catalyst: Beta-ureidopropionase (UPB1); EC 3.5.1.6; in Cytosol
37. Ureidoisobutyric acid + Water => Ammonia + 3-Aminoisobutanoic acid + Carbon dioxide; catalyst: Beta-ureidopropionase (UPB1); EC 3.5.1.6; in Cytosol
38. Adenosine triphosphate + Thymidine => 5-Thymidylic acid + Adenosine diphosphate; catalyst: Thymidine kinase, cytosolic (TK1); EC 2.7.1.21; in Cytosol
39. 5-Thymidylic acid + Adenosine triphosphate <=> Adenosine diphosphate + dTDP; catalyst: Thymidylate synthase (TYMS); EC 2.1.1.45; in Cytosol
40. dTDP + Water => Phosphate + 5-Thymidylic acid; catalyst: Soluble calcium-activated nucleotidase 1 (CANT1); EC 3.6.1.6; in Cytosol
41. Adenosine triphosphate + dTDP <=> Thymidine 5'-triphosphate + Adenosine diphosphate; catalyst: Nucleoside diphosphate kinase 6 (NME6); EC 2.7.4.6; in Cytosol
42. Thymidine 5'-triphosphate + Water => Phosphate + dTDP; catalyst: Soluble calcium-activated nucleotidase 1 (CANT1); EC 3.6.1.6; in Cytosol
43. Adenosine diphosphate + Deoxyuridine triphosphate => Adenosine triphosphate + dUDP; catalyst: Nucleoside diphosphate kinase 6 (NME6); EC 2.7.4.6; in Cytosol
44. Deoxycytidine + Water => Ammonia + Deoxyuridine; catalyst: Cytidine deaminase (CDA); EC 3.5.4.5; in Cytosol
45. Phosphate + Deoxyuridine => Deoxyribose 1-phosphate + Uracil; catalyst: Thymidine phosphorylase (TYMP); EC 2.4.2.4; in Cytosol
46. Adenosine triphosphate + Deoxyuridine => Adenosine diphosphate + dUMP; catalyst: Thymidine kinase, cytosolic (TK1); EC 2.7.1.21; in Cytosol
47. dCMP + Water => Phosphate + Deoxycytidine; catalyst: Cytosolic purine 5'-nucleotidase (NT5C2); EC 3.1.3.5; in Cytosol
48. Adenosine triphosphate + Deoxycytidine => Adenosine diphosphate + dCMP; catalyst: Uridine-cytidine kinase-like 1 (UCKL1); EC 2.7.1.48; in Cytosol
49. Adenosine triphosphate + dCMP => Adenosine diphosphate + dCDP; catalyst: UMP-CMP kinase 2, mitochondrial (CMPK2); in Cytosol
50. dCMP + Water => Ammonia + dUMP; catalyst: Deoxycytidylate deaminase (DCTD); EC 3.5.4.12; in Cytosol

Linked pathways
DNA reaction via Cytidine triphosphate, Uridine 5'-diphosphate, Uridine triphosphate, CDP; RNA reaction via Thymidine 5'-triphosphate, dCTP; Glutamate Metabolism (SMP0000072) via L-Glutamine; Valine, Leucine, and Isoleucine Degradation (SMP0000032) via 3-Aminoisobutanoic acid; Pentose Phosphate Pathway (SMP0000031) via Phosphoribosyl pyrophosphate; Alanine Metabolism (SMP0000055) via β-Alanine; Urea Cycle (SMP0000059) via Carbamoyl phosphate

Proteins
Dihydroorotate dehydrogenase (quinone), mitochondrial (DHODH, Q02127); Ribonucleoside-diphosphate reductase subunit M2 (RRM2, P31350); Nucleoside diphosphate kinase 6 (NME6, O75414); GTP:AMP phosphotransferase, mitochondrial (AK3, Q9UIJ7); Beta-ureidopropionase (UPB1, Q9UBR1); Dihydropyrimidinase (DPYS, Q14117); UMP-CMP kinase 2, mitochondrial (CMPK2, Q5EBM0); Uridine-cytidine kinase-like 1 (UCKL1, Q9NWZ5); Ribonucleoside-diphosphate reductase subunit M2 B (RRM2B, Q7LG56); CAD protein (CAD, P27708); Cytosolic purine 5'-nucleotidase (NT5C2, P49902); Thymidine kinase, cytosolic (TK1, P04183); Thymidine phosphorylase (TYMP, P19971); Soluble calcium-activated nucleotidase 1 (CANT1, Q8WVQ1); Deoxycytidylate deaminase (DCTD, P32321); Deoxyuridine 5'-triphosphate nucleotidohydrolase, mitochondrial (DUT, P33316); Inosine triphosphate pyrophosphatase (ITPA, Q9BY32); Thioredoxin; Thioredoxin disulfide; Dihydropyrimidine dehydrogenase [NADP(+)] (DPYD, Q12882); CTP synthase 1 (CTPS1, P17812); Guanine deaminase (GDA, Q9Y2T3); Thymidylate synthase (TYMS, P04818); Cytidine deaminase (CDA, P32320); Uridine monophosphate synthetase isoform A; Uridine phosphorylase 2 (UPP2, O95045)

Metabolites
3'-AMP; 3-Aminoisobutanoic acid; 5,10-Methylene-THF; 5-Thymidylic acid; Adenosine diphosphate; Adenosine triphosphate; Ammonia; CDP; Carbamoyl phosphate; Carbon dioxide; Cytidine; Cytidine monophosphate; Cytidine triphosphate; Deoxycytidine; Deoxyribose 1-phosphate; Deoxyuridine; Deoxyuridine triphosphate; Dihydrofolic acid; Dihydrothymine; Dihydrouracil; Hydrogen carbonate; L-Dihydroorotic acid; L-Glutamine; NADP; NADPH; Orotic acid; Orotidylic acid; Phosphate; Phosphoribosyl pyrophosphate; Phosphoric acid; Pyrophosphate; Quinone; Ribose 1-phosphate; Thymidine; Thymidine 5'-triphosphate; Thymine; Uracil; Ureidoisobutyric acid; Ureidopropionic acid; Ureidosuccinic acid; Uridine; Uridine 5'-diphosphate; Uridine 5'-monophosphate; Uridine triphosphate; Water; dCDP; dCMP; dCTP; dTDP; dUDP; dUMP; quinol; thioredoxin; thioredoxin disulfide; β-Alanine

References
PMID 5347440, PMID 2767686, PMID 9042911, PMID 2837086, PMID 4893711, PMID 1979741, PMID 15890648, PMID 8619816, PMID 16480261, PMID 1446837, PMID 7487077, PMID 22539336, PMID 28742282, PMID 21654728, PMID 17999954

Pathway: UMP Synthase Deficiency (Orotic Aciduria) (SMP0000219, PW000188)